Organism: Albidiferax ferrireducens (strain ATCC BAA-621 / DSM 15236 / T118) (Rhodoferax ferrireducens)

Sub-pathway: (S)-dihydroorotate from bicarbonate
Step 2 of 3: Aspartate carbamoyltransferase catalytic subunit, gene pyrB (Rfer_1380), UniProt Q21YN9, EC 2.1.3.2
  carbamoyl phosphate + L-aspartate = N-carbamoyl-L-aspartate + phosphate + H(+) [RHEA:20013]
  Evidence for the pathway: by sequence model

Sub-pathway: orotate from (S)-dihydroorotate (quinone route)
Step 1 of 1: Dihydroorotate dehydrogenase (quinone), gene pyrD (Rfer_2205), UniProt Q21WC4, EC 1.3.5.2
  (S)-dihydroorotate + a quinone = orotate + a quinol [RHEA:30187]
  Cofactors: FMN
  Location: Cell membrane; Peripheral membrane protein
  Evidence for the pathway: by sequence model

Sub-pathway: UMP from orotate
Step 2 of 2: Orotidine 5'-phosphate decarboxylase, gene pyrF (Rfer_3776), UniProt Q21RX7, EC 4.1.1.23
  orotidine 5'-phosphate + H(+) = UMP + CO2 [RHEA:11596]
  Evidence for the pathway: by sequence model

Pathway: UMP biosynthesis via de novo pathway (pyrimidine metabolism) in Albidiferax ferrireducens (strain ATCC BAA-621 / DSM 15236 / T118) (Rhodoferax ferrireducens).
